# Phenanthrene-4,5-dicarboxylate
KEGG compound C18252

[Properties]
- Formula: C16H10O4
- Exact mass: 266.0579
- Mol weight: 266.25

[Reactions]
- 4,5-Dihydroxypyrene + Oxygen <=> Phenanthrene-4,5-dicarboxylate (R09163, EC 1.13.11.-)
- Phenanthrene-4,5-dicarboxylate <=> Phenanthrene-4-carboxylate + CO2 (R09164, EC 4.1.1.-)
- Pyrene-4,5-dione <=> Phenanthrene-4,5-dicarboxylate (R09218, EC 1.6.-.-)

[Pathways]
- Polycyclic aromatic hydrocarbon degradation (map00624)
- Microbial metabolism in diverse environments (map01120)

[Cross-references]
- CAS: 5462-82-8
- PubChem: 103061434
- ChEBI: 81603
